Msh3: innate immunity interactions
Curated in InnateDB. Organism: Mus musculus.

- Msh3 interacts with Irf8 (physical association; Msh3 dna). chromatin immunoprecipitation array, macrophage, ascites, PMID 21731497